A KEGG ortholog group

Pathways:
* MicroRNAs in cancer (map05206)

Functional classification:
* KEGG Orthology (KO) > Brite Hierarchies > Protein families: signaling and cellular processes > Exosome
* KEGG Orthology (KO) > Brite Hierarchies > RNA family > Non-coding RNAs
* Exosome > Exosomal RNA > Exosomal RNA of breast cancer cells
* Non-coding RNAs > Other eukaryotic RNA > Micro RNA

This ortholog is microRNA 195.
KEGG ortholog K17029
Symbol: MIR195

Genes in model organisms:
* Homo sapiens (human): MIR195
* Mus musculus (house mouse): Mir195a
* Rattus norvegicus (rat): Mir195

References:
* He JF et al. Biogenesis of MiRNA-195 and its role in biogenesis, the cell cycle, and apoptosis. J Biochem Mol Toxicol 25:404-8 (2011) doi:10.1002/jbt.20396
